Amfepramone
KEGG drug group DG00104

## Class
Gastrointestinal agent
DG01705  Anoretic
DG01704  Phenethylamine anorexic

## Members
D07444  Amfepramone (INN); Diethylpropion (BAN)
D03801  Diethylpropion hydrochloride (USP)  <US>

## Comment
ATC code: A08AA03
